Caption: The dotted line connected to the solved HIFα fragment represents the unstructured C-terminal region of HIFα, which contains the oxygen dependent degradation domain. PDB codes of structures used to construct the protein depictions are 4ZP4 (HIF2α+HIFβ), 4ZPK (HIF2α+HIFβ+Hypoxia-response element), 5L9B (PHD2), 5N4W (Cul2 +Rbx1+EloB + EloC+pVHL), and 3ZRF (EloB +EloC + pVHL). The structural representation of the pVHL-E3 ubiquitin ligase complex was constructed by aligning structures 5N4W and 3ZRF and keeping the most complete model of each duplicated subunit.
Paper: Hypoxia-inducible factor underlies von Hippel-Lindau disease stigmata. Michael Ohh, et al. eLife. 2022;11:e80774. PMC9427099, F1
Pathway figure: Canonical regulatory components of the metazoan oxygen-sensing pathway
